# C3a-C3b:*-C1b:N3a-N3a
KEGG reaction class RC02874 (atom-type changes at the reaction centre, the different atoms and the matched atoms)

## Substrate-product pairs
- Cyanide ion / 3-Cyano-L-alanine

## Reactions
- Cysteine + Cyanide ion <=> Hydrogen sulfide + 3-Cyano-L-alanine (R02846)

## Orthologs
- L-3-cyanoalanine synthase/ cysteine synthase [EC:2.5.1.47 4.4.1.9] (K13034)
